One subsystem of iRC1080, a genome-scale metabolic model of Chlamydomonas reinhardtii: 6 reactions and 8 genes.

reaction | equation | compartment | EC | gene rule | PMID
L alanine transaminase  mitochondrial | 2-Oxoglutarate + L-Alanine ⇌ L-Glutamate + Pyruvate | mitochondria | 2.6.1.2 | CRv4_Au5_s10_g680_t1 or CRv4_Au5_s6_g13094_t1 | -
Alanine---tRNA ligase | L-Alanine + ATP + TRNA(Ala) → L-Alanyl-tRNA(Ala) + AMP + Diphosphate | mitochondria | 6.1.1.7 | CRv4_Au5_s2_g9662_t1 or CRv4_Au5_s8_g14840_t1 | -
Asparaginyl tRNA synthetase  miotchondrial | L-Asparagine + ATP + TRNA Asn C10H17O10PR2 → AMP + L-Asparaginyl-tRNA(Asn) + Diphosphate | mitochondria | 6.1.1.22 | CRv4_Au5_s3_g11020_t1 | -
L-aspartate oxidase | L-Aspartate + H2O + O2 → Hydrogen peroxide + Ammonium + Oxaloacetate | cytosol | 1.4.3.2, 1.4.3.16 | CRv4_Au5_s12_g3633_t1 | -
L-aspartate oxidase, mitochondria | L-Aspartate + H2O + O2 → Hydrogen peroxide + Ammonium + Oxaloacetate | mitochondria | 1.4.3.2, 1.4.3.16 | CRv4_Au5_s12_g3633_t1 | -
Aspartyl tRNA synthetase  mitochondrial | L-Aspartate + ATP + TRNA(Asp) → AMP + L-Aspartyl-tRNA(Asp) + Diphosphate | mitochondria | 6.1.1.12, 6.1.1.23 | CRv4_Au5_s2_g9327_t1 or CRv4_Au5_s6_g12982_t1 | -

Genes: CRv4_Au5_s10_g680_t1, CRv4_Au5_s6_g13094_t1, CRv4_Au5_s2_g9662_t1, CRv4_Au5_s8_g14840_t1, CRv4_Au5_s3_g11020_t1, CRv4_Au5_s12_g3633_t1, CRv4_Au5_s2_g9327_t1, CRv4_Au5_s6_g12982_t1

Subsystem: Alanine and aspartate metabolism